MNXR112476: R08990

Reaction: 5-deoxystrigol (MNXM10301) = strigol (MNXM732605)
Not balanced or not checked.
Compounds:
- 5-deoxystrigol (MNXM10301; chebi:81466), C19H22O5, charge 0, SMILES CC1=C[C@H](O/C=C2/C(=O)O[C@@H]3C4=C(CCCC4(C)C)C[C@H]23)OC1=O
- strigol (MNXM732605; chebi:9290), C19H22O6, charge 0, SMILES CC1=C[C@H](O/C=C2/C(=O)O[C@@H]3C4=C(C[C@H]23)[C@@H](O)CCC4(C)C)OC1=O
EC numbers: 1.14.13.-

The same reaction in each source database:
- KEGG R08990: 5-Deoxystrigol <=> Strigol
- ModelSEED rxn15894 (R08990): 5-Deoxystrigol = Strigol
